CAK-ERCC2 complex

Organism: Homo sapiens

Subunits
Cyclin-H (CCNH, UniProt P51946). Regulates CDK7, the catalytic subunit of the CDK-activating kinase (CAK) enzymatic complex. CAK activates the cyclin-associated kinases CDK1, CDK2, CDK4 and CDK6 by threonine phosphorylation. CAK complexed to the core-TFIIH basal transcription factor activates RNA polymerase II by serine phosphorylation of the repetitive C-terminal domain (CTD) of its large subunit (POLR2A), allowing its escape from the promoter and elongation of the transcripts. Involved in cell cycle control and in RNA transcription by RNA polymerase II. Its expression and activity are constant throughout the cell cycle.
Cell division protein kinase 7 (CDK7, UniProt P50613), EC 2.7.11.22; 2.7.11.23. Cyclin-dependent kinases (CDKs) are activated by the binding to a cyclin and mediate the progression through the cell cycle. Each different complex controls a specific transition between two subsequent phases in the cell cycle. CDK7 is the catalytic subunit of the CDK-activating kinase (CAK) complex, a serine-threonine kinase. CAK activates the cyclin-associated kinases CDK1, CDK2, CDK4 and CDK6 by threonine phosphorylation. CAK complexed to the core-TFIIH basal transcription factor activates RNA polymerase II by serine phosphorylation of the repetitive C-terminus domain (CTD) of its large subunit (POLR2A), allowing its escape from the promoter and elongation of the transcripts. Involved in cell cycle control and in RNA transcription by RNA polymerase II. Its expression and activity are constant throughout the cell cycle
TFIIH basal transcription factor complex helicase XPD subunit (ERCC2, UniProt P18074), EC 3.6.4.12. ATP-dependent 5'-3' DNA helicase, component of the core-TFIIH basal transcription factor. Involved in nucleotide excision repair (NER) of DNA by opening DNA around the damage, and in RNA transcription by RNA polymerase II by anchoring the CDK-activating kinase (CAK) complex, composed of CDK7, cyclin H and MAT1, to the core-TFIIH complex. Involved in the regulation of vitamin-D receptor activity. As part of the mitotic spindle-associated MMXD complex it plays a role in chromosome segregation. Might have a role in aging process and could play a causative role in the generation of skin cancers.
CDK-activating kinase assembly factor MAT1 (MNAT1, UniProt P51948). Stabilizes the cyclin H-CDK7 complex to form a functional CDK-activating kinase (CAK) enzymatic complex. CAK activates the cyclin-associated kinases CDK1, CDK2, CDK4 and CDK6 by threonine phosphorylation. CAK complexed to the core-TFIIH basal transcription factor activates RNA polymerase II by serine phosphorylation of the repetitive C-terminal domain (CTD) of its large subunit (POLR2A), allowing its escape from the promoter and elongation of the transcripts. Involved in cell cycle control and in RNA transcription by RNA polymerase II.